MNXR113015: 2,3-diacetamido-2,3-dideoxy-alpha-D-glucuronate 2-epimerase

Reaction: UDP-2,3-diacetamido-2,3-dideoxy-alpha-D-mannuronate (MNXM5322) = UDP-2,3-diacetamido-2,3-dideoxy-alpha-D-glucuronate (MNXM5974)
Mass and charge balanced.
Compounds:
- UDP-2,3-diacetamido-2,3-dideoxy-alpha-D-mannuronate (MNXM5322; chebi:58746), C19H25N4O18P2, charge -3, SMILES CC(=O)N[C@@H]1[C@@H](OP(=O)([O-])OP(=O)([O-])OC[C@H]2O[C@@H](N3C=CC(=O)NC3=O)[C@H](O)[C@@H]2O)O[C@H](C(=O)[O-])[C@@H](O)[C@@H]1NC(C)=O
- UDP-2,3-diacetamido-2,3-dideoxy-alpha-D-glucuronate (MNXM5974; chebi:58745), C19H25N4O18P2, charge -3, SMILES CC(=O)N[C@H]1[C@@H](OP(=O)([O-])OP(=O)([O-])OC[C@H]2O[C@@H](N3C=CC(=O)NC3=O)[C@H](O)[C@@H]2O)O[C@H](C(=O)[O-])[C@@H](O)[C@@H]1NC(C)=O
EC numbers: 5.1.3.23 (UDP-2,3-diacetamido-2,3-dideoxyglucuronic acid 2-epimerase)

The same reaction in each source database:
- KEGG R09600 (2,3-diacetamido-2,3-dideoxy-alpha-D-glucuronate 2-epimerase): UDP-2,3-diacetamido-2,3-dideoxy-alpha-D-glucuronate <=> UDP-2,3-diacetamido-2,3-dideoxy-alpha-D-mannuronate
- MetaCyc 5.1.3.23-RXN: UDP-2,3-diacetamido-2,3-dideoxy-alpha-D-glucuronate => UDP-2,3-diacetamido-2,3-dideoxy-alpha-D-mannuronate
- Rhea 24764: UDP-2,3-diacetamido-2,3-dideoxy-alpha-D-glucuronate = UDP-2,3-diacetamido-2,3-dideoxy-alpha-D-mannuronate
- ModelSEED rxn16442 (2,3-diacetamido-2,3-dideoxy-alpha-D-glucuronate 2-epimerase; 2,3-diacetamido-2,3-dideoxy-alpha-D-glucuronic acid 2-epimerase; R09600; UDP-2,3-diacetamido-2,3-dideoxyglucuronic acid 2-epimerase; UDP-GlcNAc3NAcA 2-epimerase; UDP-alpha-D-GlcNAc3NAcA 2-epimerase; WbpI; WlbD): UDP-2,3-diacetamido-2,3-dideoxy-alpha-D-glucuronate = UDP-2,3-diacetamido-2,3-dideoxy-alpha-D-mannuronate
